TRAC (Homo sapiens): relations recorded in Comparative Toxicogenomics Database

TRAC is affected by Delta(9)-tetrahydrocannabinol [PMID 32103029]; S-(1,2-dichlorovinyl)-L-cysteine [PMID 35811015]; acetylsalicylic acid [PMID 15928584]; ethyl methanesulfonate [PMID 23649840]; formaldehyde [PMID 23649840]; lipopolysaccharide [PMID 35811015]; methyl methanesulfonate [PMID 23649840]; nickel atom [PMID 24768652, 25583101].